SynGO synapse annotation of Syn3
Organism: Rattus norvegicus
Type: Gene Ontology causal activity model
Rationale: In this study, Kao et al. performed subcellular fractionation of the rat brain and observed an enrichment of all synapsins, specifically synapsin 3, in the purified synaptic vesicle fraction (Fig. 5).. Experimental description: Subcellular fractions of rat cerebral cortex were obtained, and purification of synaptic vesicles and quantitative salt extraction of endogenous synapsins were performed as described.
Gene products: Syn3

Annotated activities:
1. activity of Syn3 [PMID 9539796]
   occurs in: extrinsic component of synaptic vesicle membrane (part of brain) [PMID 9539796]